Pathway figure: Redox regulation of autophagy
Paper: Redox regulation of antioxidants, autophagy, and the response to stress: Implications for electrophile therapeutics. Anna-Liisa Levonen, et al. Free Radic Biol Med. 2014 Jun;71:196-207. PMC4042208, F2
Candidate Homo sapiens genes, from OCR of the figure and alias matching: GABPA, NFE2L2, PSMA1, PSMA2, PSMA3, PSMA4, PSMA5, PSMA6, PSMA7, PSMA8, PSMB1, PSMB10, PSMB2, PSMB3, PSMB4, PSMB5, PSMB6, PSMB7, PSMB8, PSMB9, PSMC1, PSMC2, PSMC3, PSMC4, PSMC5, PSMC6, PSMD1, PSMD10, PSMD11, PSMD12, PSMD13, PSMD14, PSMD2, PSMD3, PSMD4, PSMD5, PSMD6, PSMD7, PSMD8, PSMD9, PSME1, PSME2, PSME3, PSMF1, SEM1, USP5, KEAP1, GTF2H1, SQSTM1, KHDRBS1, NUP62, DCTN4, ATG4A, ATG4B, ATG4C, ATG4D, PARK7

Caption: Redox regulation of autophagy. The Keap1-Nrf2 pathway is not only regulated by the proteasomes but also by autophagic activity. The cysteine-rich protein Keap1 serves as a redox sensor and can bind to p62 and be degraded by autophagic activity. Undegraded Keap1 complexes with Nrf2 and mediates Nrf2 ubiquitination and degradation by the proteasomes. In response to oxidants, cysteine modification on Keap1 releases Nrf2 by inhibiting its ubiquitination. Keap1-free Nrf2 is stabilized and transported to the nucleus where it activates transcription of antioxidant genes, including HO-1 and NQO1, proteasomal PA28αβ, thereby increases proteasomal degradation of oxidatively damaged proteins as well as p62, which plays an important role in autophagy by interacting with both ubiquitinated proteins and microtubule-associated protein light chain 3 (LC3), thereby facilitates autophagy-lysosomal degradation of proteins and dysfunctional organelles such as the mitochondria. Some of the autophagy proteins are also susceptible to cysteine modification, examples include ATG4 which is a cysteine protease involved in pro-LC3 cleavage, LC3I to LC3II conversion by lipidation, and LC3II to LC3I conversion by delipidation. DJ-1 is a cysteine protease playing a role in mitochondrial quality control and DJ-1 mutant mice or human Parkinson's disease patients accumulate abnormal mitochondria.
